Reaction: (R)-lactate (MNXM1371362) + Protein-L-Arginines (MNXM680854) = N(omega)-(1-hydroxy-2-oxopropyl)-L-arginine residue (MNXM163442) + H2O (WATER)
Mass and charge balanced.

The same reaction in each source database:
- ModelSEED: H2O + Protein-Arginine-Aminocarbinol = H+ + D-Lactate + Protein-L-Arginines

Names: protein deglycase
EC numbers: 3.5.1.124 (protein deglycase)
Source identifiers: ModelSEED rxn43209
MetaNetX MNXR185020
